# Hsd11b1, hydroxysteroid 11-beta dehydrogenase 1 (Mus musculus)

Lipid-related gene in the LIPID MAPS Proteome Database (LMP002729). Gene ID 15483. UniProt P50172.

Synonyms: -
Alternate names: corticosteroid 11-beta-dehydrogenase isozyme 1; 11-DH; 11-beta-HSD1; 11beta-HSD-1; 11beta-HSD1A; 11-beta-hydroxysteroid dehydrogenase 1; 11beta-hydroxysteroid dehydrogenase type 1; Corticosteroid 11-beta-dehydrogenase, isozyme 1 (11-DH) (11-beta-hydroxysteroid dehydrogenase 1) (11-beta-HSD1) (11beta-HSD1A)
Map Location: 1 H6 1
EC Number: 1.1.1.146
Catalytic Activity: An 11-beta-hydroxysteroid + NADP(+) = an 11- oxosteroid + NADPH.
Function: Catalyzes reversibly the conversion of cortisol to the inactive metabolite cortisone.
Similarity: Belongs to the short-chain dehydrogenases/reductases (SDR) family. {ECO:0000305}.
Subcellular Location: Endoplasmic reticulum membrane; Single-pass type II membrane protein.
Subunit: Homodimer. {ECO:0000269 PubMed:15865440}.
Tissue Specificity: Widely expressed. Highest expression in liver.
KEGG pathways: Chemical carcinogenesis; Metabolism of xenobiotics by cytochrome P450; Steroid hormone biosynthesis
GO function: 11-beta-hydroxysteroid dehydrogenase (NADP+) activity (IEA); 11-beta-hydroxysteroid dehydrogenase [NAD(P)] activity (IDA)
GO process: lung development (IMP); steroid metabolic process (IEA)
GO component: endoplasmic reticulum (IEA); integral component of membrane (IEA)
Domains: Glucose/ribitol dehydrogenase; NAD(P)-binding domain; Short-chain dehydrogenase/reductase SDR; Short-chain dehydrogenase/reductase, conserved site